ergosterol biosynthesis II

8 reactions in ModelSEED biochemistry, ordered through shared intermediates.

1. (S)-2,3-Epoxysqualene mutase (cyclizing, cycloartenol-forming) (rxn02291): Squalene 2,3-oxide <=> Cycloartenol. EC 5.4.99.8
2. S-adenosyl-L-methionine:cycloartenol 24-C-methyltransferase (rxn04013): S-Adenosyl-L-methionine + Cycloartenol <=> S-Adenosyl-homocysteine + H+ + (24R)-24-Methylcycloarta-25-en-3-beta-ol. EC 2.1.1.142
3. unnamed reaction (rxn47547): (24R)-24-Methylcycloarta-25-en-3-beta-ol <=> 4alpha, 14alpha-dimethyl ergosta-8,25(27)-dienol
4. unnamed reaction (rxn45036): 4alpha, 14alpha-dimethyl ergosta-8,25(27)-dienol <=> ergosta-8,25(27)-dienol
5. unnamed reaction (rxn44094): ergosta-8,25(27)-dienol <=> ergosta-7,25(27)-dienol. dG'0 1.6 +/- 2.1 kcal/mol (dGPredictor)
6. unnamed reaction (rxn42400): NADPH + H+ + ergosta-7,25(27)-dienol => NADP + ergost-7-enol. dG'0 -15.4 +/- 0.4 kcal/mol (eQuilibrator)
7. unnamed reaction (rxn46108): O2 + 2 H+ + 2 FERROCYTOCHROME-B5 + ergost-7-enol <=> 2 H2O + 2 FERRICYTOCHROME-B5 + ergosta-5,7-dienol
8. unnamed reaction (rxn43781): NADPH + H+ + Ergosterol => NADP + ergosta-5,7-dienol. dG'0 -15.5 +/- 0.4 kcal/mol (eQuilibrator)

Classes: Ergosterol Biosynthesis; Sterol Biosynthesis; Fatty Acid and Lipid Biosynthesis

Contained in: superpathway of ergosterol biosynthesis II